EC 4.3.2.1: argininosuccinate lyase (part 2 of 2)

Other names: arginosuccinase; N-(L-argininosuccinate) arginine-lyase; omega-N-(L-arginino)succinate arginine-lyase
Class: Lyases (EC 4.-.-.-) > Carbon-nitrogen lyases (EC 4.3.-.-) > Lyases acting on amides, amidines, etc (EC 4.3.2.-)
Reaction catalysed:
- 2-(N(omega)-L-arginino)succinate = fumarate + L-arginine
Rhea reactions: 2-(N(omega)-L-arginino)succinate = fumarate + L-arginine (RHEA:24020)
Pathways recorded on its proteins:
- Amino-acid biosynthesis; L-arginine biosynthesis; L-arginine from L-ornithine and carbamoyl phosphate (621)
- Nitrogen metabolism; urea cycle; L-arginine and fumarate from (N(omega)-L-arginino)succinate (6)
- Amino-acid biosynthesis; L-arginine biosynthesis; N(2)-acetyl-L-ornithine from L-glutamate (2)

- Methanococcus maripaludis (strain C5 / ATCC BAA-1333): argH (A4G0I4)
- Methanococcus maripaludis (strain C6 / ATCC BAA-1332): argH (A9A8S8)
- Methanococcus maripaludis (strain C7 / ATCC BAA-1331): argH (A6VI01)
- Methanococcus maripaludis (strain DSM 14266 / JCM 13030 / NBRC 101832 / S2 / LL): argH (O74026)
- Methanococcus vannielii (strain ATCC 35089 / DSM 1224 / JCM 13029 / OCM 148 / SB): argH (A6URI4)
- Methanocorpusculum labreanum (strain ATCC 43576 / DSM 4855 / Z): argH (A2SQZ4)
- Methanoculleus marisnigri (strain ATCC 35101 / DSM 1498 / JR1): argH (A3CTT5)
- Methanopyrus kandleri (strain AV19 / DSM 6324 / JCM 9639 / NBRC 100938): argH (Q8TXN9)
- Methanosarcina acetivorans (strain ATCC 35395 / DSM 2834 / JCM 12185 / C2A): argH (Q8TR65)
- Methanosarcina barkeri (strain Fusaro / DSM 804): argH (Q46GJ5)
- Methanosarcina mazei (strain ATCC BAA-159 / DSM 3647 / Goe1 / Go1 / JCM 11833 / OCM 88) (Methanosarcina frisia): argH (Q8PUM6)
- Methanosphaera stadtmanae (strain ATCC 43021 / DSM 3091 / JCM 11832 / MCB-3): argH (Q2NGN7)
- Methanosphaerula palustris (strain ATCC BAA-1556 / DSM 19958 / E1-9c): argH (B8GH19)
- Methanospirillum hungatei JF-1 (strain ATCC 27890 / DSM 864 / NBRC 100397 / JF-1): argH (Q2FR16)
- Methanothermobacter thermautotrophicus (strain ATCC 29096 / DSM 1053 / JCM 10044 / NBRC 100330 / Delta H) (Methanobacterium thermoautotrophicum): argH (O26369)
- Methanothrix thermoacetophila (strain DSM 6194 / JCM 14653 / NBRC 101360 / PT) (Methanosaeta thermophila): argH (A0B6F9)
- Methylibium petroleiphilum (strain ATCC BAA-1232 / LMG 22953 / PM1): argH (A2SET3)
- Methylobacillus flagellatus (strain ATCC 51484 / DSM 6875 / VKM B-1610 / KT): argH (Q1GXA9)
- Methylobacterium nodulans (strain LMG 21967 / CNCM I-2342 / ORS 2060): argH (B8ILR2)
- Methylobacterium radiotolerans (strain ATCC 27329 / DSM 1819 / JCM 2831 / NBRC 15690 / NCIMB 10815 / 0-1): argH (B1M509)
- Methylobacterium sp. (strain 4-46): argH (B0UJ26)
- Methylocella silvestris (strain DSM 15510 / CIP 108128 / LMG 27833 / NCIMB 13906 / BL2): argH (B8EPF2)
- Methylococcus capsulatus (strain ATCC 33009 / NCIMB 11132 / Bath): argH (Q609I6)
- Methylorubrum extorquens (strain CM4 / NCIMB 13688) (Methylobacterium extorquens): argH (B7KW75)
- Methylorubrum extorquens (strain PA1) (Methylobacterium extorquens): argH (A9W714)
- Methylorubrum populi (strain ATCC BAA-705 / NCIMB 13946 / BJ001) (Methylobacterium populi): argH (B1ZKR9)
- Microcystis aeruginosa (strain NIES-843 / IAM M-2473): argH (B0JXI2)
- Moorella thermoacetica (strain ATCC 39073 / JCM 9320): argH (Q2RG68)
- Moritella abyssi: argHA (Q9K3D6)
- Moritella profunda: argHA (Q9K3D7)
- Mus musculus (Mouse): Asl (Q91YI0)
- Mycobacterium avium (strain 104): argH (A0QHA7)
- Mycobacterium bovis (strain ATCC BAA-935 / AF2122/97): argH (P0A4Z1)
- Mycobacterium bovis (strain BCG / Pasteur 1173P2): argH (A1KJ76)
- Mycobacterium bovis (strain BCG / Tokyo 172 / ATCC 35737 / TMC 1019): argH (C1ANT2)
- Mycobacterium leprae (strain Br4923): argH (B8ZRK9)
- Mycobacterium leprae (strain TN): argH (Q9CC09)
- Mycobacterium marinum (strain ATCC BAA-535 / M): argH (B2HR33)
- Mycobacterium sp. (strain JLS): argH (A3Q0T2)
- Mycobacterium sp. (strain KMS): argH (A1UH95)
- Mycobacterium sp. (strain MCS): argH (Q1B7R2)
- Mycobacterium tuberculosis (strain ATCC 25177 / H37Ra): argH (A5U316)
- Mycobacterium tuberculosis (strain ATCC 25618 / H37Rv): argH (P9WPY7)
- Mycobacterium tuberculosis (strain CDC 1551 / Oshkosh): argH (P9WPY6)
- Mycobacterium ulcerans (strain Agy99): argH (A0PP80)
- Mycobacteroides abscessus (strain ATCC 19977 / DSM 44196 / CCUG 20993 / CIP 104536 / JCM 13569 / NCTC 13031 / TMC 1543 / L948) (Mycobacterium abscessus): argH (B1MB03)
- Mycolicibacterium gilvum (strain PYR-GCK) (Mycobacterium gilvum (strain PYR-GCK)): argH (A4T9W3)
- Mycolicibacterium paratuberculosis (strain ATCC BAA-968 / K-10) (Mycobacterium paratuberculosis): argH (Q740I3)
- Mycolicibacterium smegmatis (strain ATCC 700084 / mc(2)155) (Mycobacterium smegmatis): argH (A0QYS5)
- Mycolicibacterium vanbaalenii (strain DSM 7251 / JCM 13017 / BCRC 16820 / KCTC 9966 / NRRL B-24157 / PYR-1) (Mycobacterium vanbaalenii): argH (A1TAA5)
- Natranaerobius thermophilus (strain ATCC BAA-1301 / DSM 18059 / JW/NM-WN-LF): argH (B2A8E3)
- Natronomonas pharaonis (strain ATCC 35678 / DSM 2160 / CIP 103997 / JCM 8858 / NBRC 14720 / NCIMB 2260 / Gabara) (Halobacterium pharaonis): argH (Q3IME1)
- Neisseria gonorrhoeae (strain ATCC 700825 / FA 1090): argH (Q5FA15)
- Neisseria meningitidis serogroup A / serotype 4A (strain DSM 15465 / Z2491): argH (Q9JVG7)
- Neisseria meningitidis serogroup B (strain ATCC BAA-335 / MC58): argH (Q9K0G8)
- Neisseria meningitidis serogroup C (strain 053442): argH (A9M2R4)
- Neisseria meningitidis serogroup C / serotype 2a (strain ATCC 700532 / DSM 15464 / FAM18): argH (A1KSP4)
- Nitratidesulfovibrio vulgaris (strain ATCC 29579 / DSM 644 / CCUG 34227 / NCIMB 8303 / VKM B-1760 / Hildenborough) (Desulfovibrio vulgaris): argH (Q72D36)
- Nitratidesulfovibrio vulgaris (strain DP4) (Desulfovibrio vulgaris): argH (A1VEQ1)
- Nitratidesulfovibrio vulgaris (strain DSM 19637 / Miyazaki F) (Desulfovibrio vulgaris): argH (B8DN65)
- Nitratiruptor sp. (strain SB155-2): argH (A6Q2R2)
- Nitrobacter hamburgensis (strain DSM 10229 / NCIMB 13809 / X14): argH (Q1QHU1)
- Nitrobacter winogradskyi (strain ATCC 25391 / DSM 10237 / CIP 104748 / NCIMB 11846 / Nb-255): argH (Q3SUR0)
- Nitrosococcus oceani (strain ATCC 19707 / BCRC 17464 / JCM 30415 / NCIMB 11848 / C-107): argH (Q3JDS2)
- Nitrosomonas europaea (strain ATCC 19718 / CIP 103999 / KCTC 2705 / NBRC 14298): argH (Q82TN0)
- Nitrosomonas eutropha (strain DSM 101675 / C91 / Nm57): argH (Q0AGL1)
- Nitrosopumilus maritimus (strain SCM1): argH (A9A331)
- Nitrosospira multiformis (strain ATCC 25196 / NCIMB 11849 / C 71): argH (Q2Y6K2)
- Nocardia farcinica (strain IFM 10152): argH (Q5YYD2)
- Nocardioides sp. (strain ATCC BAA-499 / JS614): argH (A1SJJ4)
- Nostoc punctiforme (strain ATCC 29133 / PCC 73102): argH (Q9LAE5)
- Nostoc sp. (strain PCC 7120 / SAG 25.82 / UTEX 2576): argH (Q8YQE6)
- Novosphingobium aromaticivorans (strain ATCC 700278 / DSM 12444 / CCUG 56034 / CIP 105152 / NBRC 16084 / F199): argH (Q2G4W0)
- Oceanobacillus iheyensis (strain DSM 14371 / CIP 107618 / JCM 11309 / KCTC 3954 / HTE831): argH (Q8ELT9)
- Oleidesulfovibrio alaskensis (strain ATCC BAA-1058 / DSM 17464 / G20) (Desulfovibrio alaskensis): argH (Q30YB9)
- Parabacteroides distasonis (strain ATCC 8503 / DSM 20701 / CIP 104284 / JCM 5825 / NCTC 11152): argH (A6LI67)
- Paraburkholderia phymatum (strain DSM 17167 / CIP 108236 / LMG 21445 / STM815) (Burkholderia phymatum): argH (B2JEP3)
- Paraburkholderia phytofirmans (strain DSM 17436 / LMG 22146 / PsJN) (Burkholderia phytofirmans): argH (B2T1C7)
- Paraburkholderia xenovorans (strain LB400): argH (Q143B9)
- Paracidovorax citrulli (strain AAC00-1) (Acidovorax citrulli): argH (A1TNJ5)
- Paracoccus denitrificans (strain Pd 1222): argH (A1B3M0)
- Paramagnetospirillum magneticum (strain ATCC 700264 / AMB-1) (Magnetospirillum magneticum): argH (Q2VYN2)
- Parasynechococcus marenigrum (strain WH8102): argH (Q7TTY1)
- Parvibaculum lavamentivorans (strain DS-1 / DSM 13023 / NCIMB 13966): argH (A7HTI8)
- Pasteurella multocida (strain Pm70): argH (P57909)
- Pectobacterium atrosepticum (strain SCRI 1043 / ATCC BAA-672) (Erwinia carotovora subsp. atroseptica): argH (Q6DAQ9)
- Pectobacterium carotovorum subsp. carotovorum (strain PC1): argH (C6DI79)
- Pelagibacter ubique (strain HTCC1062): argH (Q4FNK3)
- Pelobacter propionicus (strain DSM 2379 / NBRC 103807 / OttBd1): argH (A1ATU1)
- Pelodictyon phaeoclathratiforme (strain DSM 5477 / BU-1): argH (B4S9T4)
- Pelotomaculum thermopropionicum (strain DSM 13744 / JCM 10971 / SI): argH (A5D4Y2)
- Petrotoga mobilis (strain DSM 10674 / SJ95): argH (A9BIA3)
- Phocaeicola vulgatus (strain ATCC 8482 / DSM 1447 / JCM 5826 / CCUG 4940 / NBRC 14291 / NCTC 11154) (Bacteroides vulgatus): argH (A6KYN9)
- Photorhabdus laumondii subsp. laumondii (strain DSM 15139 / CIP 105565 / TT01) (Photorhabdus luminescens subsp. laumondii): argH (Q7MYD9)
- Polaromonas naphthalenivorans (strain CJ2): argH (A1VRW9)
- Polynucleobacter asymbioticus (strain DSM 18221 / CIP 109841 / QLW-P1DMWA-1) (Polynucleobacter necessarius subsp. asymbioticus): argH (A4SWK9)
- Polynucleobacter necessarius subsp. necessarius (strain STIR1): argH (B1XVG9)
- Prochlorococcus marinus (strain AS9601): argH (A2BND8)
- Prochlorococcus marinus (strain MIT 9211): argH (A9B9L0)
- Prochlorococcus marinus (strain MIT 9215): argH (A8G1Z9)
- Prochlorococcus marinus (strain MIT 9301): argH (A3PA59)
- Prochlorococcus marinus (strain MIT 9303): argH (A2C5K9)
- Prochlorococcus marinus (strain MIT 9312): argH (Q31DH2)
- Prochlorococcus marinus (strain MIT 9313): argH (Q7TV86)
- Prochlorococcus marinus (strain MIT 9515): argH (A2BTV0)
- Prochlorococcus marinus (strain NATL1A): argH (A2BZB5)
- Prochlorococcus marinus (strain NATL2A): argH (Q46I50)
- Prochlorococcus marinus (strain SARG / CCMP1375 / SS120): argH (Q7VEK0)
- Prochlorococcus marinus subsp. pastoris (strain CCMP1986 / NIES-2087 / MED4): argH (Q7TUI1)
- Prosthecochloris aestuarii (strain DSM 271 / SK 413): argH (B4S7P9)
- Proteus mirabilis (strain HI4320): argH (B4F1G9)
- Pseudoalteromonas atlantica (strain T6c / ATCC BAA-1087): argH (Q15X84)
- Pseudomonas aeruginosa (strain ATCC 15692 / DSM 22644 / CIP 104116 / JCM 14847 / LMG 12228 / 1C / PRS 101 / PAO1): argH (P50987)
- Pseudomonas aeruginosa (strain LESB58): argH (B7V5F3)
- Pseudomonas aeruginosa (strain UCBPP-PA14): argH (Q02EA0)
- Pseudomonas entomophila (strain DSM 28517 / CCUG 61470 / CECT 7985 / L48): argH (Q1I314)
- Pseudomonas fluorescens (strain ATCC BAA-477 / NRRL B-23932 / Pf-5): argH (Q4K3X1)
- Pseudomonas fluorescens (strain Pf0-1): argH1 (Q3KCB2), argH2 (Q3K4S8)
- Pseudomonas fluorescens (strain SBW25): argH (C3K426)
- Pseudomonas paraeruginosa (strain DSM 24068 / PA7) (Pseudomonas aeruginosa (strain PA7)): argH (A6VE40)
- Pseudomonas putida (strain ATCC 47054 / DSM 6125 / CFBP 8728 / NCIMB 11950 / KT2440): argH (P59618)
- Pseudomonas putida (strain GB-1): argH (B0KH03)
- Pseudomonas putida (strain W619): argH (B1J1V0)
- Pseudomonas savastanoi pv. phaseolicola (strain 1448A / Race 6) (Pseudomonas syringae pv. phaseolicola (strain 1448A / Race 6)): argH (Q48QD3)
- Pseudomonas syringae pv. syringae (strain B728a): argH (Q500N3)
- Pseudomonas syringae pv. tomato (strain ATCC BAA-871 / DC3000): argH (Q88B94)
- Psychrobacter arcticus (strain DSM 17307 / VKM B-2377 / 273-4): argH (Q4FVJ6)
- Psychrobacter cryohalolentis (strain ATCC BAA-1226 / DSM 17306 / VKM B-2378 / K5): argH (Q1QEM4)
- Pyrobaculum aerophilum (strain ATCC 51768 / DSM 7523 / JCM 9630 / CIP 104966 / NBRC 100827 / IM2): argH (Q8ZU95)
- Pyrobaculum arsenaticum (strain DSM 13514 / JCM 11321 / PZ6): argH (A4WJI4)
- Pyrobaculum calidifontis (strain DSM 21063 / JCM 11548 / VA1): argH (A3MT36)
- Pyrobaculum islandicum (strain DSM 4184 / JCM 9189 / GEO3): argH (A1RR78)
- Pyrobaculum neutrophilum (strain DSM 2338 / JCM 9278 / NBRC 100436 / V24Sta) (Thermoproteus neutrophilus): argH (B1YB49)
- Pyrococcus furiosus (strain ATCC 43587 / DSM 3638 / JCM 8422 / Vc1): argH (Q8U483)
- Ralstonia nicotianae (strain ATCC BAA-1114 / GMI1000) (Ralstonia solanacearum): argH (Q8XWV7)
- Ralstonia pickettii (strain 12J): argH (B2UA10)
- Rattus norvegicus (Rat): Asl (P20673)
- Renibacterium salmoninarum (strain ATCC 33209 / DSM 20767 / JCM 11484 / NBRC 15589 / NCIMB 2235): argH (A9WQ91)
- Rhizobium etli (strain ATCC 51251 / DSM 11541 / JCM 21823 / NBRC 15573 / CFN 42): argH (Q2K3P2)
- Rhizobium etli (strain CIAT 652): argH (B3PPC1)
- Rhizobium johnstonii (strain DSM 114642 / LMG 32736 / 3841) (Rhizobium leguminosarum bv. viciae): argH (Q1MB73)
- Rhizobium meliloti (strain 1021) (Ensifer meliloti) (Sinorhizobium meliloti): argH1 (Q92MH1), argH2 (Q92VM6)
- Rhizorhabdus wittichii (strain DSM 6014 / CCUG 31198 / JCM 15750 / NBRC 105917 / EY 4224 / RW1) (Sphingomonas wittichii): argH (A5VAA0)
- Rhodococcoides fascians (Rhodococcus fascians): argH (Q93JQ9)
- Rhodococcus jostii (strain RHA1): argH (Q0SI59)
- Rhodococcus opacus (strain B4): argH (C1ASZ5)
- Rhodopirellula baltica (strain DSM 10527 / NCIMB 13988 / SH1): argH (Q7UK64)
- Rhodopseudomonas palustris (strain ATCC BAA-98 / CGA009): argH (Q6N0L9)
- Rhodopseudomonas palustris (strain BisB18): argH (Q20WT9)
- Rhodopseudomonas palustris (strain BisB5): argH (Q13CL5)
- Rhodopseudomonas palustris (strain HaA2): argH (Q2J1X2)
- Rhodopseudomonas palustris (strain TIE-1): argH (B3QCB2)
- Rhodospirillum rubrum (strain ATCC 11170 / ATH 1.1.1 / DSM 467 / LMG 4362 / NCIMB 8255 / S1): argH (Q2RXE3)
- Rippkaea orientalis (strain PCC 8801 / RF-1) (Cyanothece sp. (strain PCC 8801)): argH (B7K2S1)
- Roseiflexus castenholzii (strain DSM 13941 / HLO8): argH (A7NF38)
- Roseiflexus sp. (strain RS-1): argH (A5UVX7)
- Roseobacter denitrificans (strain ATCC 33942 / OCh 114) (Erythrobacter sp. (strain OCh 114)) (Roseobacter denitrificans): argH (Q169X5)
- Ruegeria pomeroyi (strain ATCC 700808 / DSM 15171 / DSS-3) (Silicibacter pomeroyi): argH (Q5LXC0)
- Ruminiclostridium cellulolyticum (strain ATCC 35319 / DSM 5812 / JCM 6584 / H10) (Clostridium cellulolyticum): argH (B8I1A0)
- Ruthia magnifica subsp. Calyptogena magnifica: argH (A1AX52)
- Saccharolobus solfataricus (strain ATCC 35092 / DSM 1617 / JCM 11322 / P2) (Sulfolobus solfataricus): argH (Q9UX32)
- Saccharomyces cerevisiae (strain ATCC 204508 / S288c) (Baker's yeast): ARG4 (P04076)
- Saccharomyces paradoxus (Yeast) (Saccharomyces douglasii): ARG4 (P41906)
- Saccharophagus degradans (strain 2-40 / ATCC 43961 / DSM 17024): argH (Q21EF4)
- Saccharopolyspora erythraea (strain ATCC 11635 / DSM 40517 / JCM 4748 / NBRC 13426 / NCIMB 8594 / NRRL 2338): argH (A4FKC1)
- Salmonella agona (strain SL483): argH (B5F0U9)
- Salmonella arizonae (strain ATCC BAA-731 / CDC346-86 / RSK2980): argH (A9MHH3)
- Salmonella choleraesuis (strain SC-B67): argH (Q57H93)
- Salmonella dublin (strain CT_02021853): argH (B5FPX5)
- Salmonella enteritidis PT4 (strain P125109): argH (B5QXQ5)
- Salmonella gallinarum (strain 287/91 / NCTC 13346): argH (B5RF45)
- Salmonella heidelberg (strain SL476): argH (B4TCQ6)
- Salmonella newport (strain SL254): argH (B4T0X1)
- Salmonella paratyphi A (strain AKU_12601): argH (B5BJN4)
- Salmonella paratyphi A (strain ATCC 9150 / SARB42): argH (Q5PK73)
- Salmonella paratyphi B (strain ATCC BAA-1250 / SPB7): argH (A9N0H0)
- Salmonella paratyphi C (strain RKS4594): argH (C0Q476)
- Salmonella schwarzengrund (strain CVM19633): argH (B4TQH6)
- Salmonella typhi: argH (Q8Z311)
- Salmonella typhimurium (strain LT2 / SGSC1412 / ATCC 700720): argH (Q8ZKL6)
- Schizosaccharomyces pombe (strain 972 / ATCC 24843) (Fission yeast): arg7 (P40369), argx (P50514)
- Serratia proteamaculans (strain 568): argH (A8GL81)
- Shewanella amazonensis (strain ATCC BAA-1098 / SB2B): argH (A1S265)
- Shewanella baltica (strain OS155 / ATCC BAA-1091): argH (A3DA22)
- Shewanella baltica (strain OS185): argH (A6WTR9)
- Shewanella baltica (strain OS195): argH (A9KTY6)
- Shewanella baltica (strain OS223): argH (B8EBF9)
- Shewanella denitrificans (strain OS217 / ATCC BAA-1090 / DSM 15013): argH (Q12SM6)
- Shewanella halifaxensis (strain HAW-EB4): argH (B0TL84)
- Shewanella loihica (strain ATCC BAA-1088 / PV-4): argH (A3Q9D0)
- Shewanella oneidensis (strain ATCC 700550 / JCM 31522 / CIP 106686 / LMG 19005 / NCIMB 14063 / MR-1): argH (Q8EK27)
- Shewanella pealeana (strain ATCC 700345 / ANG-SQ1): argH (A8GZ22)
- Shewanella piezotolerans (strain WP3 / JCM 13877): argH (B8CNI1)
- Shewanella putrefaciens (strain CN-32 / ATCC BAA-453): argH (A4YBT8)
- Shewanella sediminis (strain HAW-EB3): argH (A8G1A3)
- Shewanella sp. (strain ANA-3): argH (A0L250)
- Shewanella sp. (strain MR-4): argH (Q0HDU9)
- Shewanella sp. (strain MR-7): argH (Q0I060)
- Shewanella sp. (strain W3-18-1): argH (A1RPR5)
- Shewanella woodyi (strain ATCC 51908 / MS32): argH (B1KP64)
- Shigella boydii serotype 18 (strain CDC 3083-94 / BS512): argH (B2TWF5)
- Shigella boydii serotype 4 (strain Sb227): argH (Q31U28)
- Shigella dysenteriae serotype 1 (strain Sd197): argH (Q32AB5)
- Shigella flexneri: argH (P59619)
- Shigella flexneri serotype 5b (strain 8401): argH (Q0SY34)
- Shigella sonnei (strain Ss046): argH (Q3YV16)
- Shouchella clausii (strain KSM-K16) (Alkalihalobacillus clausii): argH1 (Q5WHY3), argH2 (Q5WED9)
- Sinorhizobium fredii (strain NBRC 101917 / NGR234): argH (C3MHU1)
- Sodalis glossinidius (strain morsitans): argH (Q2NQZ1)
- Solibacter usitatus (strain Ellin6076): argH (Q024T3)
- Sorangium cellulosum (strain So ce56) (Polyangium cellulosum (strain So ce56)): argH (A9FJ48)
- Sphingopyxis alaskensis (strain DSM 13593 / LMG 18877 / RB2256) (Sphingomonas alaskensis): argH (Q1GWP7)
- Staphylococcus aureus (strain COL): argH (Q5HHC5)
- Staphylococcus aureus (strain JH1): argH (A6U067)
- Staphylococcus aureus (strain JH9): argH (A5IRD8)
- Staphylococcus aureus (strain MRSA252): argH (Q6GIC8)
- Staphylococcus aureus (strain MSSA476): argH (Q6GAW6)
- Staphylococcus aureus (strain MW2): argH (Q8NXF3)
- Staphylococcus aureus (strain Mu3 / ATCC 700698): argH (A7X0H4)
- Staphylococcus aureus (strain Mu50 / ATCC 700699): argH (P63582)
- Staphylococcus aureus (strain N315): argH (P63583)
- Staphylococcus aureus (strain NCTC 8325 / PS 47): argH (Q2FZU2)
- Staphylococcus aureus (strain Newman): argH (A6QFH1)
- Staphylococcus aureus (strain USA300 / TCH1516): argH (A8Z066)
- Staphylococcus aureus (strain USA300): argH (Q2FIB5)
- Staphylococcus aureus (strain bovine RF122 / ET3-1): argH (Q2YWS5)
- Staphylococcus carnosus (strain TM300): argH (B9DIU3)
- Staphylococcus epidermidis (strain ATCC 12228 / FDA PCI 1200): argH (Q8CT81)
- Staphylococcus epidermidis (strain ATCC 35984 / DSM 28319 / BCRC 17069 / CCUG 31568 / BM 3577 / RP62A): argH (Q5HQK1)
- Staphylococcus haemolyticus (strain JCSC1435): argH (Q4L4X6)
- Staphylococcus saprophyticus subsp. saprophyticus (strain ATCC 15305 / DSM 20229 / NCIMB 8711 / NCTC 7292 / S-41): argH (Q49W99)
- Stenotrophomonas maltophilia (strain K279a): argH (B2FMD6)
- Stenotrophomonas maltophilia (strain R551-3): argH (B4SQ92)
- Streptococcus agalactiae serotype III (strain NEM316): argH (Q8E7N0)
- Streptococcus agalactiae serotype Ia (strain ATCC 27591 / A909 / CDC SS700): argH (Q3K3Q3)
- Streptococcus agalactiae serotype V (strain ATCC BAA-611 / 2603 V/R): argH (Q8E271)
- Streptococcus gordonii (strain Challis / ATCC 35105 / BCRC 15272 / CH1 / DL1 / V288): argH (A8AUN7)
- Streptococcus mutans serotype c (strain ATCC 700610 / UA159): argH (Q8DVX5)
- Streptococcus pneumoniae (strain 70585): argH (C1CAC7)
- Streptococcus pneumoniae (strain ATCC BAA-255 / R6): argH (Q8DRI4)
- Streptococcus pneumoniae (strain Hungary19A-6): argH (B1I815)
- Streptococcus pneumoniae (strain JJA): argH (C1CBS9)
- Streptococcus pneumoniae serotype 2 (strain D39 / NCTC 7466): argH (Q04MW6)
- Streptococcus sanguinis (strain SK36): argH (A3CQQ3)
- Streptococcus suis (strain 05ZYH33): argH (A4VXZ3)
- Streptococcus suis (strain 98HAH33): argH (A4W487)
- Streptococcus thermophilus (strain ATCC BAA-250 / LMG 18311): argH (Q5M2K3)
- Streptococcus thermophilus (strain ATCC BAA-491 / LMD-9): argH (Q03IP9)
- Streptococcus thermophilus (strain CNRZ 1066): argH (Q5LXZ9)
- Streptococcus uberis (strain ATCC BAA-854 / 0140J): argH (B9DVV8)
- Streptomyces avermitilis (strain ATCC 31267 / DSM 46492 / JCM 5070 / NBRC 14893 / NCIMB 12804 / NRRL 8165 / MA-4680): argH (Q827Z0)
- Streptomyces clavuligerus: argH (P50988)
- Streptomyces coelicolor (strain ATCC BAA-471 / A3(2) / M145): argH (Q9L1B1)
- Streptomyces griseus subsp. griseus (strain JCM 4626 / CBS 651.72 / NBRC 13350 / KCC S-0626 / ISP 5235): argH (B1W3B4)
- Stutzerimonas stutzeri (strain A1501) (Pseudomonas stutzeri): argH (A4VGX6)
- Sulfolobus acidocaldarius (strain ATCC 33909 / DSM 639 / JCM 8929 / NBRC 15157 / NCIMB 11770): argH (Q4J8F0)
- Sulfurihydrogenibium sp. (strain YO3AOP1): argH (B2V6Y7)
- Sulfurimonas denitrificans (strain ATCC 33889 / DSM 1251) (Thiomicrospira denitrificans (strain ATCC 33889 / DSM 1251)): argH (Q30S87)
- Sulfurisphaera tokodaii (strain DSM 16993 / JCM 10545 / NBRC 100140 / 7) (Sulfolobus tokodaii): argH (Q970U9)
- Sulfurovum sp. (strain NBC37-1): argH (A6Q7P5)
- Symbiobacterium thermophilum (strain DSM 24528 / JCM 14929 / IAM 14863 / T): argH (Q67S72)
- Synechococcus elongatus (strain ATCC 33912 / PCC 7942 / FACHB-805) (Anacystis nidulans R2): argH (Q8GIS1)
- Synechococcus sp. (strain ATCC 27144 / PCC 6301 / SAUG 1402/1) (Anacystis nidulans): argH (Q5N1K1)
- Synechococcus sp. (strain CC9311): argH (Q0IE70)
- Synechococcus sp. (strain CC9605): argH (Q3ANN7)
- Synechococcus sp. (strain CC9902): argH (Q3B0Z0)
- Synechococcus sp. (strain JA-2-3B'a(2-13)) (Cyanobacteria bacterium Yellowstone B-Prime): argH (Q2JJY4)
- Synechococcus sp. (strain JA-3-3Ab) (Cyanobacteria bacterium Yellowstone A-Prime): argH (Q2JXY9)
- Synechococcus sp. (strain WH7803): argH (A5GHM4)
- Synechocystis sp. (strain ATCC 27184 / PCC 6803 / Kazusa): argH (P73257)
- Syntrophobacter fumaroxidans (strain DSM 10017 / MPOB): argH (A0LEB1)
- Syntrophotalea carbinolica (strain DSM 2380 / NBRC 103641 / GraBd1) (Pelobacter carbinolicus): argH (Q3A1V0)
- Syntrophus aciditrophicus (strain SB): argH (Q2LT96)
- Thermoanaerobacter pseudethanolicus (strain ATCC 33223 / 39E) (Clostridium thermohydrosulfuricum): argH (B0KBW6)
- Thermoanaerobacter sp. (strain X514): argH (B0K4D9)
- Thermobifida fusca (strain YX): argH (Q47N85)
- Thermosynechococcus vestitus (strain NIES-2133 / IAM M-273 / BP-1): argH (Q8DLW0)
- Thermotoga neapolitana (strain ATCC 49049 / DSM 4359 / NBRC 107923 / NS-E): argH (Q9Z4S3)
- Thermus thermophilus (strain ATCC 27634 / DSM 579 / HB8): argH (Q5SLL0)
- Thermus thermophilus (strain ATCC BAA-163 / DSM 7039 / HB27): argH (Q72GZ4)
- Thioalkalivibrio sulfidiphilus (strain HL-EbGR7): argH (B8GSV2)
- Thiobacillus denitrificans (strain ATCC 25259 / T1): argH (Q3SM68)
- Tolumonas auensis (strain DSM 9187 / NBRC 110442 / TA 4): argH (C4L7S8)
- Tremblaya princeps: argH (Q8KTQ9)
- Trichlorobacter lovleyi (strain ATCC BAA-1151 / DSM 17278 / SZ) (Geobacter lovleyi): argH (B3E9X6)
- Trichormus variabilis (strain ATCC 29413 / PCC 7937) (Anabaena variabilis): argH (Q3MC57)
- Variovorax paradoxus (strain S110): argH (C5CRT0)
- Vibrio cholerae serotype O1 (strain ATCC 39315 / El Tor Inaba N16961): argH (Q9KNT9)
- Vibrio cholerae serotype O1 (strain ATCC 39541 / Classical Ogawa 395 / O395): argH (A5F4Z3)
- Vibrio cholerae serotype O1 (strain M66-2): argH (C3LRV2)
- Vibrio parahaemolyticus serotype O3:K6 (strain RIMD 2210633): argH (P59620)
- Vibrio vulnificus (strain CMCP6): argH (Q8DCM9)
- Vibrio vulnificus (strain YJ016): argH (Q7MH73)
- Wolinella succinogenes (strain ATCC 29543 / DSM 1740 / CCUG 13145 / JCM 31913 / LMG 7466 / NCTC 11488 / FDC 602W) (Vibrio succinogenes): argH (Q7M938)
- Xanthobacter versatilis: argH (A7IG40)
- Xanthomonas campestris pv. campestris (strain 8004): argH (Q4UVI4)
- Xanthomonas campestris pv. campestris (strain ATCC 33913 / DSM 3586 / NCPPB 528 / LMG 568 / P 25): argH (Q8P8J9)
- Xanthomonas campestris pv. campestris (strain B100): argH (B0RS55)
- Xanthomonas citri pv. citri (strain 306): argH (Q8PK32)
- Xanthomonas euvesicatoria pv. vesicatoria (strain 85-10) (Xanthomonas campestris pv. vesicatoria): argH (Q3BSI8)
- Xanthomonas oryzae pv. oryzae (strain MAFF 311018): argH (Q2P2F7)
- Xanthomonas oryzae pv. oryzae (strain PXO99A): argH (B2SHW2)
- Xylella fastidiosa (strain 9a5c): argH (Q9PEM5)
- Xylella fastidiosa (strain Temecula1 / ATCC 700964): argH (P59621)
- Yersinia enterocolitica serotype O:8 / biotype 1B (strain NCTC 13174 / 8081): argH (A1JI24)
- Yersinia pestis: argH (Q8ZA88)
- Yersinia pestis (strain Pestoides F): argH (A4TRH3)
- Yersinia pestis bv. Antiqua (strain Angola): argH (A9R514)
- Yersinia pestis bv. Antiqua (strain Antiqua): argH (Q1CBV4)
- Yersinia pestis bv. Antiqua (strain Nepal516): argH (Q1CNQ3)
- Yersinia pseudotuberculosis serotype I (strain IP32953): argH (Q66G70)
- Yersinia pseudotuberculosis serotype IB (strain PB1/+): argH (B2JZE4)
- Yersinia pseudotuberculosis serotype O:1b (strain IP 31758): argH (A7FD01)
- Yersinia pseudotuberculosis serotype O:3 (strain YPIII): argH (B1JQ59)
- Zymomonas mobilis subsp. mobilis (strain ATCC 31821 / ZM4 / CP4): argH (Q9Z660)
